Reaction: Pyruvate + Na+ <-> Na+ + Pyruvate (SABIO-RK)

Homo sapiens:
  Pyruvate + Na+ => Na+ + Pyruvate; rate law Michaelis-Menten; recombinant; pH 7.5; Km(Pyruvate) 0.000387 ± 4.3e-05 M, concentration(Na+) 0.1 M